dTDP-2,6-dideoxy-D-glycero-hex-2-enos-4-ulose <=> dTDP-3,4-dioxo-2,6-dideoxy-D-glucose
KEGG reaction R11034

Equation:
dTDP-2,6-dideoxy-D-glycero-hex-2-enos-4-ulose <=> dTDP-3,4-dioxo-2,6-dideoxy-D-glucose

Compounds:
- dTDP-3,4-dioxo-2,6-dideoxy-D-glucose (C06620, C16H22N2O14P2)
- dTDP-2,6-dideoxy-D-glycero-hex-2-enos-4-ulose (C11930, C16H22N2O14P2)

Substrate-product pairs:
- dTDP-3,4-dioxo-2,6-dideoxy-D-glucose / dTDP-2,6-dideoxy-D-glycero-hex-2-enos-4-ulose (RC02365)

Enzymes:
- dTDP-4-dehydro-6-deoxy-alpha-D-glucopyranose 2,3-dehydratase (EC 4.2.1.159)

Comment:
- spontaneous

Cross-references:
- RHEA: 47983
